Reaction catalysed:
- (2E,6E)-farnesyl diphosphate + H2O = 4-epi-cubebol + diphosphate
Rhea reactions: (2E,6E)-farnesyl diphosphate + H2O = 4-epi-cubebol + diphosphate (RHEA:54048)
Cofactors recorded on its proteins: Mg(2+) (1)
Pathways recorded on its proteins:
- Secondary metabolite biosynthesis; terpenoid biosynthesis (1)

Swiss-Prot proteins (1 in 1 organisms):
- Streptosporangium roseum (strain ATCC 12428 / DSM 43021 / JCM 3005 / KCTC 9067 / NCIMB 10171 / NRRL 2505 / NI 9100): Sros_6866 (D2B747)

This is EC 4.2.3.170, 4-epi-cubebol synthase.
Class: Lyases (EC 4.-.-.-) > Carbon-oxygen lyases (EC 4.2.-.-) > Acting on phosphates (EC 4.2.3.-)
Comments:
- The enzyme, found in the bacterium Streptosporangium roseum, is specific for (2E,6E)-farnesyl diphosphate.
